One subsystem of rhto, a genome-scale metabolic model of Rhodotorula toruloides: 17 reactions and 27 genes.

reaction | equation | compartment | EC | gene rule | PMID
O-acetylhomoserine (thiol)-lyase | methanethiol + O-acetyl-L-homoserine => acetate + H+ + L-methionine | cytoplasm | 2.5.1.47, 2.5.1.49 | RHTO_02616 | -
sulfate adenylyltransferase | ATP + H+ + sulphate => 5'-adenylyl sulfate + diphosphate | cytoplasm | 2.7.7.4 | RHTO_04408 | -
adenylyl-sulfate kinase | 5'-adenylyl sulfate + ATP => 3'-phospho-5'-adenylyl sulfate + ADP + H+ | cytoplasm | 2.7.1.25 | RHTO0S_04e07514g or RHTO_02079 or RHTO_04408 | -
phosphoadenylyl-sulfate reductase (thioredoxin) | 3'-phospho-5'-adenylyl sulfate + TRX1 => adenosine 3',5'-bismonophosphate + 2 H+ + sulphite + TRX1 disulphide | cytoplasm | 1.8.4.8 | RHTO_03771 and RHTO_06542 | -
3',5'-bisphosphate nucleotidase | adenosine 3',5'-bismonophosphate + H2O => AMP + phosphate | cytoplasm | 3.1.3.7 | RHTO_03653 | -
sulfite reductase (NADPH2) | 5 H+ + 3 NADPH + sulphite => 3 H2O + hydrogen sulfide + 3 NADP(+) | cytoplasm | 1.8.1.2 | RHTO_06769 and RHTO_02113 | -
cysteine synthase | hydrogen sulfide + O-acetyl-L-serine => acetate + H+ + L-cysteine | cytoplasm | 2.5.1.47, 2.5.1.49 | RHTO_02616 | -
cystathionine gamma-synthase | L-cysteine + O-acetyl-L-homoserine => acetate + H+ + L-cystathionine | cytoplasm | 2.5.1.48 | RHTO_00815 | -
O-acetylhomoserine (thiol)-lyase | hydrogen sulfide + O-acetyl-L-homoserine => acetate + H+ + L-homocysteine | cytoplasm | 2.5.1.47, 2.5.1.49 | RHTO_02616 | -
3'-Phospho-5'-adenylyl sulfate 3'-phosphohydrolase | 3'-phospho-5'-adenylyl sulfate + H2O => 5'-adenylyl sulfate + phosphate | cytoplasm | 3.1.3.7 | RHTO_03653 | -
sulfate adenylyltransferase (ADP) | ADP + H+ + sulphate => 5'-adenylyl sulfate + phosphate | cytoplasm | 2.7.7.5, 2.7.7.53 | RHTO_02552 | -
(R)-lactate:ferricytochrome-c 2-oxidoreductase | (R)-lactate [cytoplasm] + 2 ferricytochrome c [mitochondrion] => 2 ferrocytochrome c [mitochondrion] + pyruvate [cytoplasm] | several | 1.1.2.4, 1.1.99.- | (RHTO_06352 and RHTO_05208) or (RHTO_05208 and RHTO_02645) | -
ferrocytochrome-c:hydrogen-peroxide oxidoreductase | 2 ferrocytochrome c + hydrogen peroxide => 2 ferricytochrome c + 2 H2O | mitochondrion | 1.11.1.5 | RHTO_05208 and RHTO_06193 | -
(R)-lactate:ferricytochrome-c 2-oxidoreductase | (R)-lactate + 2 ferricytochrome c => 2 ferrocytochrome c + pyruvate | mitochondrion | 1.1.2.4, 1.1.99.- | RHTO_02645 and RHTO_05208 | -
ferrocytochrome-c:oxygen oxidoreductase | ferrocytochrome c [mitochondrion] + 1.266 H+ [mitochondrion] + 0.25 oxygen [mitochondrion] => ferricytochrome c [mitochondrion] + 0.633 H+ [cytoplasm] + 0.5 H2O [mitochondrion] | several | 1.9.3.1 | (COX1 and COX2 and COX3 and RHTO_00755 and RHTO_05208 and RHTO_04577 and RHTO_01605 and RHTO_03666 and RHTO_01854 and RHTO_06415 and RHTO_06298 and RHTO_04910) or (COX1 and COX2 and COX3 and RHTO_00755 and RHTO_05208 and RHTO_04577 and RHTO_01605 and RHTO_03666 and RHTO_06415 and RHTO_06298 and RHTO_04910 and RHTO_01854) or (COX1 and COX2 and COX3 and RHTO_00755 and RHTO_04577 and RHTO_01605 and RHTO_03666 and RHTO_01854 and RHTO_05208 and RHTO_06415 and RHTO_06298 and RHTO_04910) or (COX1 and COX2 and COX3 and RHTO_00755 and RHTO_04577 and RHTO_01605 and RHTO_03666 and RHTO_05208 and RHTO_06415 and RHTO_06298 and RHTO_04910 and RHTO_01854) | -
(S)-lactate:ferricytochrome-c 2-oxidoreductase | (S)-lactate [cytoplasm] + 2 ferricytochrome c [mitochondrion] => 2 ferrocytochrome c [mitochondrion] + pyruvate [cytoplasm] | several | 1.1.2.3 | RHTO_05208 and RHTO_00251 | -
ubiquinol:ferricytochrome c reductase | 2 ferricytochrome c [mitochondrion] + 1.266 H+ [mitochondrion] + ubiquinol-6 [mitochondrion] => 2 ferrocytochrome c [mitochondrion] + 2.532 H+ [cytoplasm] + ubiquinone-6 [mitochondrion] | several | 1.10.2.2 | - | -

Subsystem: Sulfur metabolism